N(7)-methylguanine-tRNA biosynthesis in Brucella melitensis biotype 1 (strain ATCC 23456 / CCUG 17765 / NCTC 10094 / 16M)

Class: tRNA modification

Member: tRNA (guanine-N(7)-)-methyltransferase, gene trmB (BMEI1969), UniProt Q8YEA9, EC 2.1.1.33
  guanosine(46) in tRNA + S-adenosyl-L-methionine = N(7)-methylguanosine(46) in tRNA + S-adenosyl-L-homocysteine [RHEA:42708]
  Evidence for the pathway: by sequence model
